EC 3.4.23.B17: walleye dermal sarcoma virus proteinase (BRENDA)
Reaction: Processing of viral polyprotein. Preference order for P1 position is Phe > Tyr > Leu, Met > Ala. Gly is preferred at position P3. Ala and Pro are preferred at position P4. Asn, Cys or Leu are preferred at position P2.
Class: Hydrolases > Acting on peptide bonds (peptidases) > Aspartic endopeptidases
Synonyms: WDSV PR

Bagossi, P.; Sperka, T.; Feher, A.; Kadas, J.; Zahuczky, G.; Miklossy, G.; Boross, P.; Toezser, J. Amino acid preferences for a critical substrate binding subsite of retroviral proteases in type 1 cleavage sites (2005), J. Virol., 79, 4213-4218.
Organisms: walleye dermal sarcoma virus
Substrates and products: VSQAYPIVG + H2O -> VSQAY + PIVG (peptides with an Asn, Cys or Leu at position P2 are the best substrate, lower activity with Ala or Ile at position P2, no activity with Gly); VSQCYPIVG + H2O -> VSQCY + PIVG (peptides with an Asn, Cys or Leu at position P2 are the best substrate, lower activity with Ala or Ile at position P2, no activity with Gly); VSQIYPIVG + H2O -> VSQIY + PIVG (peptides with an Asn, Cys or Leu at position P2 are the best substrate, lower activity with Ala or Ile at position P2, no activity with Gly); VSQLYPIVG + H2O -> VSQLY + PIVG (peptides with an Asn, Cys or Leu at position P2 are the best substrate, lower activity with Ala or Ile at position P2, no activity with Gly); VSQNYPIVG + H2O -> VSQNY + PIVG (peptides with an Asn, Cys or Leu at position P2 are the best substrate, lower activity with Ala or Ile at position P2, no activity with Gly)
Names used: WDSV PR